MNXR130327: reaction in the MetaNetX namespace

Reaction: acetyl-CoA + Isepamicin (USAN/INN) = N6'-Acetylisepamicin + CoA
Not balanced or not checked.
Compounds:
- acetyl-CoA (MNXM1104266; chebi:57288), C23H34N7O17P3S, charge -4, SMILES CC(=O)SCCNC(=O)CCNC(=O)[C@H](O)C(C)(C)COP(=O)([O-])OP(=O)([O-])OC[C@H]1O[C@@H](N2C=NC3=C2N=CN=C3N)[C@H](O)[C@@H]1OP(=O)([O-])[O-]
- Isepamicin (USAN/INN) (MNXM738413; keggD:D02545), C22H43N5O12, charge 0, SMILES CN[C@@H]1[C@@H](O)[C@@H](O[C@@H]2[C@@H](O)[C@H](O[C@H]3O[C@H](CN)[C@@H](O)[C@H](O)[C@H]3O)[C@@H](N)C[C@H]2NC(=O)[C@@H](O)CN)OC[C@]1(C)O
- N6'-Acetylisepamicin (MNXM168642; sabiorkM:26283)
- CoA (MNXM727276; chebi:57287), C21H32N7O16P3S, charge -4, SMILES CC(C)(COP(=O)([O-])OP(=O)([O-])OC[C@H]1O[C@@H](N2C=NC3=C2N=CN=C3N)[C@H](O)[C@@H]1OP(=O)([O-])[O-])[C@@H](O)C(=O)NCCC(=O)NCCS
EC numbers: 2.3.1

The same reaction in each source database:
- SABIO-RK 11229: Acetyl-CoA + Isepamicin = Coenzyme A + N6'-Acetylisepamicin
